A biochemical reaction

[Equation]
Narbonolide + dTDP-D-desosamine <=> Narbomycin + dTDP

[Compounds]
  dTDP (C00363, C10H16N2O11P2)
  dTDP-D-desosamine (C11911, C18H31N3O13P2)
  Narbonolide (C11997, C20H32O5)
  Narbomycin (C11998, C28H47NO7)

[Substrate-product pairs]
  dTDP / dTDP-D-desosamine (RC00005)
  Narbonolide / Narbomycin (RC00049)

[Pathways]
  Biosynthesis of 12-, 14- and 16-membered macrolides (map00522)
  Metabolic pathways (map01100)
  Biosynthesis of secondary metabolites (map01110)

[Modules]
  Pikromycin/methymycin biosynthesis, methylmalonyl-CoA + malonyl-CoA => narbonolide/10-deoxymethynolide => pikromycin/methymycin (M00776)

Name of this reaction: dTDP-3-dimethylamino-3,4,6-trideoxy-alpha-D-glucopyranose:narbonolide 3-dimethylamino-4,6-dideoxy-alpha-D-glucosyltransferase
KEGG reaction R06461

[Enzymes]
  10-deoxymethynolide desosaminyltransferase (EC 2.4.1.277)

[Orthologs]
  narbonolide/10-deoxymethynolide desosaminyltransferase (desVII, K16004)
  narbonolide/10-deoxymethynolide desosaminyltransferase auxiliary protein (desVIII, K16005)

[Comment]
  glycosyl transferase,DesVII
